EC 4.2.3.67, cis-muuroladiene synthase (SABIO-RK enzyme)
Other names: (2E,6E)-farnesyl-diphosphate diphosphate-lyase (cis-muuroladiene-forming); MxpSS1
Class: Lyases > Carbon-oxygen lyases > Acting on phosphates

Reactions measured:
- trans,trans-Farnesyl diphosphate <-> Diphosphate + cis-Muurola-3,5-diene